EC 1.1.1.B20: meso-2,3-butandiol dehydrogenase (BRENDA) (part 2 of 3)

Zhang, L.; Guo, Z.; Chen, J.; Xu, Q.; Lin, H.; Hu, K.; Guan, X.; Shen, Y. Mechanism of 2,3-butanediol stereoisomers formation in a newly isolated Serratia sp. T241 (2016), Sci. Rep., 6, 19257 .
Organisms: no activity in Escherichia coli

Liu, Q.; Liu, Y.; Kang, Z.; Xiao, D.; Gao, C.; Xu, P.; Ma, C. 2,3-Butanediol catabolism in Pseudomonas aeruginosa PAO1 (2018), Environ. Microbiol., 20, 3927-3940 .
Organisms: Pseudomonas aeruginosa, Pseudomonas aeruginosa 1C, Pseudomonas aeruginosa ATCC 15692, Pseudomonas aeruginosa CIP 104116, Pseudomonas aeruginosa DSM 22644, Pseudomonas aeruginosa JCM 14847, Pseudomonas aeruginosa LMG 12228, Pseudomonas aeruginosa PRS 101
Protein: PA4153 (Q9HWM8) [Pseudomonas aeruginosa, Pseudomonas aeruginosa 1C, Pseudomonas aeruginosa ATCC 15692, Pseudomonas aeruginosa CIP 104116, Pseudomonas aeruginosa DSM 22644, Pseudomonas aeruginosa JCM 14847, Pseudomonas aeruginosa LMG 12228, Pseudomonas aeruginosa PRS 101]
Natural substrates and products: (2R,3S)-butane-2,3-diol + NAD+ -> (3R)-acetoin + NADH + H+ (meso-butane-2,3-diol) [Pseudomonas aeruginosa]; (R,R)-butane-2,3-diol + NAD+ <=> (R)-acetoin + NADH + H+ [Pseudomonas aeruginosa]
Substrates and products: (2R,3S)-butane-2,3-diol + NAD+ -> (3R)-acetoin + NADH + H+ (stereoselective interconversion) [Pseudomonas aeruginosa]; (R,R)-butane-2,3-diol + NAD+ <=> (3R)-acetoin + NADH + H+ (stereoselective interconversion) [Pseudomonas aeruginosa]; 1-hydroxy-2-butanone + NADH + H+ -> ? + NAD+ [Pseudomonas aeruginosa]; 2,3-pentandione + NADH + H+ -> ? + NAD+ [Pseudomonas aeruginosa]; butane-1,2-diol + NAD+ -> ? + NADH + H+ [Pseudomonas aeruginosa]; diacetyl + 2 NADH + 2 H+ <=> (2R,3R)-butane-2,3-diol + 2 NAD+ [Pseudomonas aeruginosa]; diacetyl + NADH + H+ <=> (3R)-acetoin + NAD+ [Pseudomonas aeruginosa]; the (2R,3R)-2,3-butanediol dehydrogenase is active with (R,R)-butane-2,3-diol, but also with meso-butane-2,3-diol, but not with with (2S,3S)-2,3-butane-2,3-diol. No activity with 2-butanol, 1,3-butanediol, 1,2-pentanediol, 1,3-propanediol, and glycerol in the oxidation reaction. And no activity with 2,4-pentanedione, butanone, 2,5-hexanedione, n-butanal and 1,3-dihydroxypropanone in the reduction reaction. Substrate specificity, overview. (2R,3R)-2,3-BDH reduces diacetyl into (3R)-acetoin and (2R,3R)-2,3-BD, while racemic acetoin is reduced into (2R,3R)-2,3-BD and meso-2,3-BD [Pseudomonas aeruginosa]; propane-1,2-diol + NAD+ -> ? + NADH + H+ [Pseudomonas aeruginosa]; rac acetoin + NADH + H+ -> (2R,3R)-butane-2,3-diol + NAD+ [Pseudomonas aeruginosa]; rac acetoin + NADH + H+ -> (2R,3S)-butane-2,3-diol + NAD+ [Pseudomonas aeruginosa]
Cofactors: NAD+ [Pseudomonas aeruginosa]; NADH [Pseudomonas aeruginosa]
Metals and ions: Zn2+ (zinc binding enzyme) [Pseudomonas aeruginosa]
KM: 0.128 mM for (2R,3S)-butane-2,3-diol (pH 7.4, 30°C) [Pseudomonas aeruginosa]
Specific activity: 0.155 µmol/min/mg (pH 7.4, 30°C, substrate propane-1,2-diol) [Pseudomonas aeruginosa]; 0.331 µmol/min/mg (pH 7.4, 30°C, substrate 1-hydroxy-2-butanone) [Pseudomonas aeruginosa]; 0.383 µmol/min/mg (pH 7.4, 30°C, substrate butane-1,2-diol) [Pseudomonas aeruginosa]; 1.179 µmol/min/mg (pH 7.4, 30°C, substrate (2R,3S)-butane-2,3-diol) [Pseudomonas aeruginosa]; 1.346 µmol/min/mg (pH 7.4, 30°C, substrate 2,3-pentanedione) [Pseudomonas aeruginosa]; 1.538 µmol/min/mg (pH 7.4, 30°C, substrate (2R,3R)-butane-2,3-diol) [Pseudomonas aeruginosa]; 1.949 µmol/min/mg (pH 7.4, 30°C, substrate rac acetoin) [Pseudomonas aeruginosa]; 2.154 µmol/min/mg (pH 7.4, 30°C, substrate diacetyl) [Pseudomonas aeruginosa]
Function: malfunction (the amount of meso-2,3-BD is highly reduced in a DELTAacoR mutant lacking the regulatory protein AcoR. The loss of locus pa4153, encoding (2R,3R)-2,3-BDH, has no effect on the ability of this strain to grow in (2S,3S)-2,3-BD but completely impairs its ability to utilize (2R,3R)-2,3-BD and meso-2,3-BD. The complementation of the pa4153 mutant strain with its gene successfully restores the growth ability. The DELTApa4153 PAO1 strain can grow in racemic acetoin, indicating that (2R,3R)-2,3-BDH contributes to 2,3-BD utilization by converting 2,3-BD into acetoin) [Pseudomonas aeruginosa]; metabolism (2,3-butanediol (2,3-BD) exists in three stereoisomeric forms: (2R,3R)-2,3-BD, meso-2,3-BD and (2S,3S)-2,3-BD. All three stereoisomers are transformed into acetoin by (2R,3R)-2,3-butanediol dehydrogenase (BDH) or (2S,3S)-2,3-BDH. Acetoin is cleaved to form acetyl-CoA and acetaldehyde by acetoin dehydrogenase enzyme system (AoDH ES). Genes encoding (2R,3R)-2,3-BDH, (2S,3S)-2,3-BDH and the E1 and E2 components of AoDH ES are identified as part of a 2,3-BD utilization operon. In addition, the regulatory protein AcoR promotes the expression of this operon using acetaldehyde, a cleavage product of acetoin, as its direct effector. Proposed model for 2,3-BD utilization in Pseudomonas aeruginosa strain PAO1 in downstream catabolic pathways, overview. Genes pa4148, pa4149, pa4150, pa4151, pa4152 and pa4153 comprise an operon responsible for 2,3-BD utilization, mutational analysis. Acetaldehyde is the direct inducer of the 2,3-BD utilization operon) [Pseudomonas aeruginosa]; physiological function (2,3-butanediol (2,3-BD) is a primary microbial metabolite that enhances the virulence of Pseudomonas aeruginosa and alters the lung microbiome. 2,3-BD exists in three stereoisomeric forms: (2R,3R)-2,3-BD, meso-2,3-BD and (2S,3S)-2,3-BD) [Pseudomonas aeruginosa]
pH optimum: 7.4 (assay at) [Pseudomonas aeruginosa]
Temperature optimum: 30 °C (assay at) [Pseudomonas aeruginosa]
Cloning: genetic structure of the 2,3-BD utilization operon in Pseudomonas aeruginosa strain PAO1 and comparisons, overview [Pseudomonas aeruginosa]
Names used: BDH [Pseudomonas aeruginosa]; cf. EC 1.1.1.303 [Pseudomonas aeruginosa]; PA4153 (locus name) [Pseudomonas aeruginosa]

Dias, B.D.C.; Lima, M.E.D.N.V.; Vollu, R.E.; da Mota, F.F.; da Silva, A.J.R.; de Castro, A.M.; Freire, D.M.G.; Seldin, L. 2,3-Butanediol production by the non-pathogenic bacterium Paenibacillus brasilensis (2018), Appl. Microbiol. Biotechnol., 102, 8773-8782 .
Organisms: Paenibacillus brasilensis, Paenibacillus brasilensis PB24
Protein: A0A3Q8GZQ4 [Paenibacillus brasilensis, Paenibacillus brasilensis PB24]
Natural substrates and products: (2R,3S)-butane-2,3-diol + NAD+ -> (3R)-acetoin + NADH + H+ [Paenibacillus brasilensis, Paenibacillus brasilensis PB24]
Substrates and products: (2R,3S)-butane-2,3-diol + NAD+ -> (3R)-acetoin + NADH + H+ [Paenibacillus brasilensis, Paenibacillus brasilensis PB24]; production of S,S- and/or R,R- and meso-2,3-BDO by Paenibacillus brasilensis strain PB24 grown in the modified YEPD medium, pH 6.3, 32°C, up to 72 h Paenibacillus brasilensis ? production of S,S- and/or R,R- and meso-2,3-BDO by Paenibacillus brasilensis strain PB24 grown in the modified YEPD medium, pH 6.3, 32°C, up to 72 h; products: (not stated) [Paenibacillus brasilensis PB24]
Cofactors: NAD+ [Paenibacillus brasilensis]
Function: metabolism the proposed pathway from glucose to 2,3-butanediol in Paenibacillus brasilensis involves the enzyme, overview Paenibacillus brasilensis [Paenibacillus brasilensis]; physiological function Paenibacillus brasilensis produces 2,3-butanediol (2,3-BDO). And although the gene encoding (S,S)-2,3-butanediol dehydrogenase (EC 1.1.1.76) is found in the genome of Paenibacillus brasilensis strain PB24, only R,R-2,3-butanediol ((R,R)-2,3-butanediol dehydrogenase, EC 1.1.1.4) and meso-2,3-butanediol are detected by gas chromatography under the growth conditions tested. The enzyme is bifunctional as R,R-2,3-butanediol dehydrogenase/meso-2,3-butanediol dehydrogenase/diacetyl reductase Paenibacillus brasilensis [Paenibacillus brasilensis]
Cloning: DNA and amino acid sequence deterination and analysis, sequence comparisons and phylogenetic analysis [Paenibacillus brasilensis]
Application: synthesis Paenibacillus brasilensis produces 2,3-butanediol (2,3-BDO) and can be utilized for large scale production Paenibacillus brasilensis [Paenibacillus brasilensis]
Names used: ButB [Paenibacillus brasilensis]; MF996569 locus name [Paenibacillus brasilensis]; More see also EC 1.1.1.4 [Paenibacillus brasilensis]; PB24_3312 [Paenibacillus brasilensis]; R,R-2,3-butanediol dehydrogenase/meso-2,3-butanediol dehydrogenase/diacetyl reductase [Paenibacillus brasilensis]

Gong, F.; Liu, Q.; Tan, H.; Li, T.; Tan, C.; Yin, H. Cloning, expression and characterization of a novel (2R,3R) -2,3-butanediol dehydrogenase from Bacillus thuringiensis (2019), Biocatal. Agricult. Biotechnol., 22, 10137 .
Organisms: Bacillus thuringiensis serovar kurstaki, Bacillus thuringiensis serovar kurstaki ACCC 10066
Protein: A0A0F6FX23 [Bacillus thuringiensis serovar kurstaki, Bacillus thuringiensis serovar kurstaki ACCC 10066]
Natural substrates and products: (2R,3R)-butane-2,3-diol + NAD+ <=> (3R)-acetoin + NADH + H+ [Bacillus thuringiensis serovar kurstaki]; (2R,3S)-butane-2,3-diol + NAD+ -> (3R)-acetoin + NADH + H+ [Bacillus thuringiensis serovar kurstaki]
Substrates and products: (2R,3S)-butane-2,3-diol + NAD+ -> (3R)-acetoin + NADH + H+ (slightly preferred substrate) [Bacillus thuringiensis serovar kurstaki]; enzyme BtBDH is active with meso-2,3-butanediol and (2R,3R)-2,3-butanediol, whereas no activity is observed with (2S,3S)-2,3-butanediol. BtBDH shows similar oxidative activity toward meso-2,3-butanediol and (2R,3R)-2,3-butanediol, and it exhibits a 3fold higher reduction activity toward acetoin compared to diacetyl [Bacillus thuringiensis serovar kurstaki, Bacillus thuringiensis serovar kurstaki ACCC 10066]
Cofactors: NAD+ [Bacillus thuringiensis serovar kurstaki]; NADH [Bacillus thuringiensis serovar kurstaki]
Metals and ions: Zn2+ (required, the enzyme has a catalytic Zn site (Cys37, His69 and Glu151) and a structural Zn site (Cys99, Cys102, Cys105 and Cys113)) [Bacillus thuringiensis serovar kurstaki]
Activators (+): nonionic detergent Triton X-100 and Tween 80, as well as DMSO have no significant effect on enzyme activity [Bacillus thuringiensis serovar kurstaki]
Inhibitors (-): EDTA [Bacillus thuringiensis serovar kurstaki]; nonionic detergent Triton X-100 and Tween 80, as well as DMSO have no significant effect on enzyme activity [Bacillus thuringiensis serovar kurstaki]
KM: 0.76 mM for (2R,3R)-butane-2,3-diol (pH 10.0, 50°C, recombinant enzyme) [Bacillus thuringiensis serovar kurstaki]; 3.67 mM for (2R,3S)-butane-2,3-diol (pH 10.0, 50°C, recombinant enzyme) [Bacillus thuringiensis serovar kurstaki]
Function: evolution (enzyme BtBDH contains a GroES-like domain at the N terminus and a NAD(P)-binding domain at the C-terminus. Phylogenetic tree analysis reveals that BtBDH is a member ofthe (2R,3R)-2,3-BDH group. BtBDH has the typical (2R,3R)-2,3-butanediol dehydrogenase properties and belongs to the MDR superfamily. According to previous reports, (2R,3R)-2,3-BDH generally belongs to the MDR family, while meso-2,3-BDH is commonly clustered in the SDR (short chain dehydrogenase/reductase) family) [Bacillus thuringiensis serovar kurstaki]
Subunits: x * 37800, about, sequence calculation, x * 40000, recombinant enzyme, SDS-PAGE [Bacillus thuringiensis serovar kurstaki]
pH optimum: 7.5 (reduction activity) [Bacillus thuringiensis serovar kurstaki]; 10 (oxidation activity) [Bacillus thuringiensis serovar kurstaki]
Temperature optimum: 35 °C (reduction activity) [Bacillus thuringiensis serovar kurstaki]; 50 °C (oxidation activity) [Bacillus thuringiensis serovar kurstaki]
pI: 5.5 (sequence calculation) [Bacillus thuringiensis serovar kurstaki]
pH stability: 6-10 (stable at) [Bacillus thuringiensis serovar kurstaki]
Thermal stability: 70 °C (stable up to) [Bacillus thuringiensis serovar kurstaki]
Storage: 4°C, BtBDH shows good stability after storage for 3 months [Bacillus thuringiensis serovar kurstaki]
Cloning: gene bdh, DNA and amino acid sequence determination and analysis, sequence comparisons and phylogenetic analysis, recombinant expression in Escherichia coli [Bacillus thuringiensis serovar kurstaki]
Purification: recombinant enzyme from Escherichia coli by ion exchange chromatography [Bacillus thuringiensis serovar kurstaki]
Names used: (2R,3R)-2,3-butanediol dehydrogenase [Bacillus thuringiensis serovar kurstaki]; BtBDH [Bacillus thuringiensis serovar kurstaki]; butanediol dehydrogenase [Bacillus thuringiensis serovar kurstaki]

Subramanian, V.; Lunin, V.V.; Farmer, S.J.; Alahuhta, M.; Moore, K.T.; Ho, A.; Chaudhari, Y.B.; Zhang, M.; Himmel, M.E.; Decker, S.R. Phylogenetics-based identification and characterization of a superior 2,3-butanediol dehydrogenase for Zymomonas mobilis expression (2020), Biotechnol. Biofuels, 13, 186 .
Organisms: Serratia marcescens, Serratia marcescens 9C
Protein: budC (H9XP47) (budC (H9XP47): a ZM4 derivative strain with xylose-utilizing abilities) [Serratia marcescens]; budC (H9XP47) (a ZM4 derivative strain with xylose-utilizing abilities) [Serratia marcescens 9C]
Natural substrates and products: (2R,3S)-butane-2,3-diol + NAD+ <=> (3R)-acetoin + NADH + H+ [Serratia marcescens, Serratia marcescens 9C]; (2S,3S)-butane-2,3-diol + NAD+ <=> (S)-acetoin + NADH + H+ [Serratia marcescens, Serratia marcescens 9C]
Substrates and products: substrate promiscuity of the SmBdh enzyme, SmBdh has been reported to be able to reduce both (3R)- and (3S)-acetoin to 2,3-BDO, although (3R)-acetoin is more readily converted than (3S)-acetoin. On the other hand, SmBdh is able to oxidize meso-2,3-BDO and (2S,3S)-BDO, while oxidation of (2R,3R)-BDO is not detectable. Moreover, its activity towards (2S,3S)-BDO is only 11% of that towards meso-2,3-BDO. The enzyme is classified as an S-acting Bdh based on production of meso-2,3-BDO and (2S,3S)-BDO from a racemic mixture of acetoin [Serratia marcescens, Serratia marcescens 9C]
Cofactors: NAD+ (enzyme binding structure, overview) [Serratia marcescens]; NADH [Serratia marcescens]
Function: evolution (Bdh enzymes can be classified into R-acting or S-acting depending on the chirality of the chiral center introduced by the enzyme at the acetoin C2 atom. Whereas the preference for (3R)-acetoin or (3S)-acetoin is imprinted in the geometry of the substrate-binding pocket, R-acting and S-acting Bdh enzymes belong to different protein families and possess different architectures) [Serratia marcescens]; malfunction (extending the alpha6 helix of SmBdh to mimic the lower activity Enterobacter cloacae enzyme EcBdh results in reduction of SmBdh function to nearly 3% of the total activity. In great contrast, reduction of the corresponding alpha6 helix of the EcBdh to mimic the SmBdh structure results in about 70% increase in its activity) [Serratia marcescens]; SmBdh shows a more extensive supporting hydrogen-bond network in comparison to the other well-studied Bdh enzymes, which enables improved substrate positioning and substrate specificity. The substrate-binding pocket is formed by two protein molecules, not a single peptide as found in all other reported Bdh enzymes. The C-terminus of molecule A protrudes into the groove between alpha7 helix and the alpha-turn alphat1 capping substrate-binding pocket of molecule Asymm and vice versa. The SmBdh active site is populated by a Gln247 residue contributed by the diagonally opposite subunit. The enzyme protein also contains a short alpha6 helix, which provides more efficient entry and exit of molecules from the active site, thereby contributing to enhanced substrate turnover. While coordinated active site formation is a unique structural characteristic of this tetrameric complex, the smaller alpha6 helix and extended hydrogen network contribute towards improved activity and substrate promiscuity of the enzyme. Gln247 plays a crucial role in SmBdh catalysis [Serratia marcescens]
Variants: enzyme SmBdh is superior to other Bdhs for expression in Zymomonas mobilis for 2,3-BDO production. Structurally guided changes of recombinantly SmBdh expressed in Zymomonas mobilis can explain its superiority over lower activity Bdh enzymes from the same family of proteins. Development of two mutants of SmBdh: (1) Q247A where the Gln247 side chain is removed, leaving alanine at position 247 and (2) the double mutant Q247A/V139Q, where the missing glutamine side chain is reinstated at the position 139 that is present in KpBdh. Whereas Q247A will disrupt the active site of the protein, Q247A/V139Q is expected to restore the active site via a compensatory mechanism resulting in the active site being established by a single protein chain without contribution from a symmetry-related molecule (i.e. from the C-terminus of the opposite molecule in the tetramer) [Serratia marcescens]; Q274A (site-directed mutagenesis, the substrate binding site is occupied by a glycerol molecule in the Q247A mutant, the mutation disrupts the active site of the protein, the Q247A mutant shows a 90% loss in activity compare to wild-type) [Serratia marcescens]; Q274A/V139Q (site-directed mutagenesis, the substrate binding site is occupied by an ethylene glycol molecule in the Q274A/V139Q mutant, the mutation disrupts the active site of the protein, the double mutant Q247A/V139Q showa 300% improvement in activity in comparison to the Q247A mutant. Although the double mutant does not completely restore the loss of Gln247 activity, significant function is regained by introducing the V139Q mutation in this protein, to about 50% activity compared to wild-type) [Serratia marcescens]
Subunits: tetramer [Serratia marcescens]
pH optimum: 7 (assay at) [Serratia marcescens]
Crystal structure: recombinant wild-type and mutant SmBdh proteins in complex with NAD+ and acetoin both bound in the active site, sitting drop vapor diffusion method, protein solution for wild-type SmBdh contains 9 mg/ml of protein, 20 mM Tris, pH 7.5, 100 mM NaCl, 20 mM NAD+, and 200 mM acetoin, the protein solution for mutant SmBdh Q247A consists of 4.2 mg/ml of protein, 20 mM Tris, pH 7.5, 100 mM NaCl, 20 mM NAD+, and 20 mM acetoin, and for mutant SmBdh Q247V/V139Q of 14.5 mg/ml of protein, 20 mM Tris, pH 7.5, 100 mM NaCl, 20 mM NAD+, and 20 mM acetoin, the well solution contains 0.1 M sodium malonate, pH 6-7 and 6-15% w/v PEG 3350, mixing of 200 nl of protein with 100-300 nl of well solution, equilibration against 0.05 ml of well solution, 20°C, X-ray diffraction structure determination and analysis at 1.8-2.0 A resolution [Serratia marcescens]; recombinant wild-type and mutant SmBdh proteins in complex with with NAD+ and acetoin both bound in the active site, sitting drop vapor diffusion method, protein solution for wild-type SmBdh contains 9 mg/ml of protein, 20 mM Tris, pH 7.5, 100 mM NaCl, 20 mM NAD+, and 200 mM acetoin, the protein solution for mutant SmBdh Q247A consists of 4.2 mg/ml of protein, 20 mM Tris, pH 7.5, 100 mM NaCl, 20 mM NAD+, and 20 mM acetoin, and for mutant SmBdh Q247V/V139Q of 14.5 mg/ml of protein, 20 mM Tris, pH 7.5, 100 mM NaCl, 20 mM NAD+, and 20 mM acetoin, the well solution contains 0.1 M sodium malonate, pH 6-7 and 6-15% w/v PEG 3350, mixing of 200 nl of protein with 100-300 nl of well solution, equilibration against 0.05 ml of well solution, 20°C, X-ray diffraction structure determination and analysis at 1.8-2.0 A resolution [Serratia marcescens]
Cloning: gene budC, sequence comparisons and phylogenetic analysis, recombinant expression in Zymomonas mobilis. Crude extracts from Zymomonas mobilis expressing Serratia marcescens Bdh (SmBdh) have the highest activity (8.89 micromol/min/mg), when compared to other Bdh enzymes (0.34-2.87 micromol/min/mg), overview [Serratia marcescens]
Names used: 2,3-butanediol dehydrogenase [Serratia marcescens]; BDH [Serratia marcescens]; budC [Serratia marcescens]; SmBdh [Serratia marcescens]

Medici, R.; Stammes, H.; Kwakernaak, S.; Otten, L.; Hanefeld, U. Assessing the stereoselectivity of Serratia marcescens CECT 977 2,3-butanediol dehydrogenase (2017), Catal. Sci. Technol., 7, 1831-1837 .
Organisms: Serratia marcescens, Serratia marcescens CECT 977
Protein: budC (H9XP47) [Serratia marcescens, Serratia marcescens CECT 977]
Natural substrates and products: (2R,3S)-butane-2,3-diol + NAD+ <=> (3R)-acetoin + NADH + H+ [Serratia marcescens, Serratia marcescens CECT 977]
Substrates and products: (3R)-acetoin + NADH + H+ <=> (2R,3S)-butane-2,3-diol + NAD+ [Serratia marcescens, Serratia marcescens CECT 977]; 1,2-cyclohexanedione + NADH + H+ -> (S,S)-1,2-cyclohexanediol + NAD+ [Serratia marcescens, Serratia marcescens CECT 977]; 1-phenyl-1,2-propanedione + NADH + H+ -> (S)-2-hydroxy-1-phenylpropan-1-one + NAD+ [Serratia marcescens, Serratia marcescens CECT 977]; 2,3-heptanedione + NADH + H+ -> 3-hydroxy-2-heptanone + NAD+ [Serratia marcescens]; 2,3-hexanedione + NADH + H+ -> (S)-3-hydroxy-2-hexanone + NAD+ [Serratia marcescens]; 2,3-pentanedione + NADH + H+ -> (3S)-3-hydroxy-2-pentanone + NAD+ [Serratia marcescens]; 3,4-hexanedione + NADH + H+ -> (3S,4S)-3,4-hexanediol + NAD+ [Serratia marcescens]; 2,3-butanediol dehydrogenase (BudC) catalyses the selective asymmetric reductions of prochiral alpha-diketones to the corresponding alpha-hydroxy ketones and diols. BudC is highly active towards structurally diverse diketones in combination with nicotinamide cofactor regeneration systems. Aliphatic diketones, cyclic diketones, and alkyl phenyl diketones are well accepted, whereas their derivatives possessing two bulky groups are not converted. In the reverse reaction vicinal diols are preferred over other substrates with hydroxy/keto groups in non-vicinal positions. Substrate specificity and stereoselectivity, overview. In the reductive reaction diacetyl is the preferred substrate of BudC over acetoin, while only meso-2,3-butanediol oxidation is catalysed by the enzyme under the conditions assessed. No activity with (2S,3S)-butane-2,3-diol and (2R,3R)-butane-2,3-diol. BudC is S-selective for the reduction of diacetyl yielding (S,S)-2,3-butanediol ((S,S)-2,3-BDO), rac-acetoin is reduced to both meso-2,3-BDO and (S,S)-2,3-BDO. Here (R)-acetoin is the preferred substrate and 15% (S)-acetoin remains unconverted after 24 h. Thus, BudC shows a stereo-preference consistent with meso-2,3-butanediol dehydrogenases with respect to acetoin. No activity with R-benzoin, rac-benzoin, benzil, acetone, 2,4-pentanediol, 1,3-butanediol, ethanol, and 2-propanol [Serratia marcescens, Serratia marcescens CECT 977]
Cofactors: NAD+ [Serratia marcescens]; NADH (NADH-dependent enzyme) [Serratia marcescens]
Metals and ions: the enzyme is metal-independent [Serratia marcescens]
Inhibitors (-): NADH (subsrate inhibition in acetoin reduction at concentrations above 0.3 mM) [Serratia marcescens]
KM: 3.1 mM for (3R)-acetoin (pH 7.0, 37°C) [Serratia marcescens]; 6.9 mM for (2R,3S)-butane-2,3-diol (pH 7.0, 37°C) [Serratia marcescens]
kcat: 66.6 s-1 for (2R,3S)-butane-2,3-diol (pH 7.0, 37°C) [Serratia marcescens]; 195 s-1 for (3R)-acetoin (pH 7.0, 37°C) [Serratia marcescens]
kcat/KM: 9.65 mM-1 s-1 for (2R,3S)-butane-2,3-diol (pH 7.0, 37°C) [Serratia marcescens]; 62.9 mM-1 s-1 for (3R)-acetoin (pH 7.0, 37°C) [Serratia marcescens]
Function: evolution (the enzyme belongs to the NADH-dependent metal-independent short-chain dehydrogenases/reductase (SDR) family of oxidoreductases) [Serratia marcescens]
Subunits: x * 28400, about, sequence calculation, x * 28000, recombinant His-tagged enzyme, SDS-PAGE [Serratia marcescens]
pH optimum: 5 (acetoin reduction) [Serratia marcescens]; 7 (assay at, (2R,3S)-butane-2,3-diol oxidation) [Serratia marcescens]
Temperature optimum: 37 °C (assay at) [Serratia marcescens]
Cloning: gene budC, recombinant expression of N-terminally His-tagged enzyme in Escherichia coli strain BL21 Star (DE3) [Serratia marcescens]
Purification: recombinant N-terminally His-tagged enzyme from Escherichia coli strain BL21 Star (DE3) by nickel affinity chromatography [Serratia marcescens]
Names used: 2,3-butanediol dehydrogenase [Serratia marcescens]; budC [Serratia marcescens]; meso-2,3-butanediol dehydrogenase [Serratia marcescens]

Jang, J.W.; Jung, H.M.; Im, D.K.; Jung, M.Y.; Oh, M.K. Pathway engineering of Enterobacter aerogenes to improve acetoin production by reducing by-products formation (2017), Enzyme Microb. Technol., 106, 114-118 .
Organisms: Klebsiella aerogenes, Klebsiella aerogenes KCTC 2190
Protein: A0A0F1TDA0 (Enterobacter aerogenes) [Klebsiella aerogenes, Klebsiella aerogenes KCTC 2190]
Natural substrates and products: (2R,3S)-butane-2,3-diol + NAD+ <=> (3R)-acetoin + NADH + H+ [Klebsiella aerogenes, Klebsiella aerogenes KCTC 2190]
Cofactors: NAD+ [Klebsiella aerogenes]; NADH [Klebsiella aerogenes]
Function: malfunction (deletion of budC causes redox imbalance towards NADH) [Klebsiella aerogenes]; physiological function (acetoin can be converted to 2,3-butanediol by 2,3-butanediol dehydrogenase (budC) with consumption of NADH) [Klebsiella aerogenes]
Variants: Enterobacter aerogenes is metabolically engineered for acetoin production. To remove the pathway enzymes that catalyze the formation of by-products, the three genes encoding a lactate dehydrogenase (ldhA) and two 2,3-butanediol dehydrogenases (budC, and dhaD), respectively, are deleted from the genome. The acetoin production is higher under highly aerobic conditions. An extracellular glucose oxidative pathway in Enterobacter aerogenes is activated under the aerobic conditions, resulting in the accumulation of 2-ketogluconate. To decrease the accumulation of this by-product, the gene encoding a glucose dehydrogenase (gcd) is also deleted. The resulting strain does not produce 2-ketogluconate but produces significant amounts of acetoin, with concentration reaching 71.7 g/l with 2.87 g/l/h productivity in fed-batch fermentation. The resulting strains are EMY-01 (DELTAldhA), EJW-0 (DELTAldhA-DELTAbudC), EJW-02 (DELTAldhA-DELTAbudC-DELTAdhaD), and EJW-03 (DELTAldhA-DELTAbudC-DELTAdhaD-DELTAgcd), evaluation for acetoin production, overview [Klebsiella aerogenes]
Names used: 2,3-butanediol dehydrogenases [Klebsiella aerogenes]; budC [Klebsiella aerogenes]

Pu, Z.; Ji, F.; Wang, J.; Zhang, Y.; Sun, W.; Bao, Y. Rational design of meso-2,3-butanediol dehydrogenase by molecular dynamics simulation and experimental evaluations (2017), FEBS Lett., 591, 3402-3413 .
Organisms: Klebsiella pneumoniae
Protein: budC (Q48436)
Natural substrates and products: (2R,3S)-butane-2,3-diol + NAD+ <=> (3R)-acetoin + NADH + H+; (2S,3S)-butane-2,3-diol + NAD+ <=> (S)-acetoin + NADH + H+
Substrates and products: (2R,3S)-butane-2,3-diol + NAD+ <=> (3R)-acetoin + NADH + H+ (preferred substrate); the meso-2,3-butanediol dehydrogenase from Klebsiella pneumoniae is active with meso-2,3-butanediol, but also with (2S,3S)-butane-2,3-diol (EC 1.1.1.76) converting them to (3R)-acetoin and (3S)-acetoin, respectively. Additionally the enzyme also has diacetyl reductase [(S)-acetoin forming] activity (EC 1.1.1.304)
Cofactors: NAD+; NADH
KM: 1.23 mM for (2R,3S)-butane-2,3-diol (pH 8.0, 25°C, recombinant mutant F212W); 1.69 mM for (2R,3S)-butane-2,3-diol (pH 8.0, 25°C, recombinant wild-type enzyme); 1.76 mM for (2R,3S)-butane-2,3-diol (pH 8.0, 25°C, recombinant mutant F212Y); 6.83 mM for (2R,3S)-butane-2,3-diol (pH 8.0, 25°C, recombinant mutant N146Q); 15.57 mM for (2R,3S)-butane-2,3-diol (pH 8.0, 25°C, recombinant mutant F212S)
kcat: 21.15 s-1 for (2R,3S)-butane-2,3-diol (pH 8.0, 25°C, recombinant mutant F212S); 21.23 s-1 for (2R,3S)-butane-2,3-diol (pH 8.0, 25°C, recombinant mutant F212W); 31.64 s-1 for (2R,3S)-butane-2,3-diol (pH 8.0, 25°C, recombinant wild-type enzyme); 33.16 s-1 for (2R,3S)-butane-2,3-diol (pH 8.0, 25°C, recombinant mutant N146Q); 112.03 s-1 for (2R,3S)-butane-2,3-diol (pH 8.0, 25°C, recombinant mutant F212Y)
kcat/KM: 1.36 mM-1 s-1 for (2R,3S)-butane-2,3-diol (pH 8.0, 25°C, recombinant mutant F212S); 4.86 mM-1 s-1 for (2R,3S)-butane-2,3-diol (pH 8.0, 25°C, recombinant mutant N146Q); 17.26 mM-1 s-1 for (2R,3S)-butane-2,3-diol (pH 8.0, 25°C, recombinant mutant F212W); 18.72 mM-1 s-1 for (2R,3S)-butane-2,3-diol (pH 8.0, 25°C, recombinant wild-type enzyme); 63.65 mM-1 s-1 for (2R,3S)-butane-2,3-diol (pH 8.0, 25°C, recombinant mutant F212Y)
Function: evolution (the enzyme belongs to the short-chain dehydrogenases/reductases); identification of the the active tunnel of meso-2,3-BDH. The two short alpha-helices positioned away from the alpha4-helix possibly expose the hydrophobic ligand-binding cavity, gating the exit of product and cofactor from the activity pocket. AC binds in the active pocket including Ser139, Gln140, Ala141, Leu149, Tyr152, Gly183, Ile184, and Trp190. Residues Phe212 and Asn146 function as the key product-release sites. Three catalytic residues are Ser139, Tyr152, and Lys156. Docking study using the structure of meso-2,3-BDH (PDB ID 1GEG), molecular dynamics simulation; physiological function (the meso-2,3-butanediol dehydrogenase (meso-2,3-BDH) catalyzes NAD+-dependent conversion of meso-2,3-butanediol to acetoin (AC), a crucial external energy storage molecule in fermentive bacteria. The interconversion between (3R)-AC and meso-2,3-BD or (3S)-AC and (2S,3S)-2,3-BD is catalyzed by meso-2,3-butanediol dehydrogenase (meso-2,3-BDH))
Variants: F212S (site-directed mutagenesis, the mutant shows highly reduced activity compared to wild-type); F212W (site-directed mutagenesis, the mutant shows reduced activity compared to wild-type); F212Y (site-directed mutagenesis, the kcat of the mutant is enhanced 4-8fold compared to wild-type); N146A (site-directed mutagenesis, inactive mutant); N146Q (site-directed mutagenesis, the mutant shows unaltered activity compared to wild-type)
pH optimum: 8 (assay at)
Temperature optimum: 25 °C (assay at)
Cloning: gene budC, recombinant expression of SUMO-His-tagged wild-type and mutant enzymes in Escherichia coli strain BL21-Gold from plasmid pET28a-SUMO-KpBDH
Purification: recombinant SUMO-His-tagged wild-type and mutant enzymes from Escherichia coli strain BL21-Gold by affinity chromatography, desalting gel filtration, and protease-mediated tag cleavage
Names used: budC; meso-2,3-BDH; meso-2,3-butanediol dehydrogenase

Lue, C.; Ge, Y.; Cao, M.; Guo, X.; Liu, P.; Gao, C.; Xu, P.; Ma, C. Metabolic engineering of Bacillus licheniformis for production of acetoin (2020), Front. Bioeng. Biotechnol., 8, 125 .
Organisms: Bacillus licheniformis, Bacillus licheniformis MW3
Natural substrates and products: (3R)-acetoin + NADH + H+ <=> (2R,3S)-butane-2,3-diol + NAD+ [Bacillus licheniformis, Bacillus licheniformis MW3]; most of the Bacillus strains produce 2,3-butanediol but not acetoin as their major product [Bacillus licheniformis, Bacillus licheniformis MW3]
Cofactors: NAD+ [Bacillus licheniformis]; NADH [Bacillus licheniformis]
Function: malfunction (the growth of Bacillus licheniformis mutant strain MW3 (DELTAbudCDELTAgdh) is slightly lower than that of Bacillus licheniformis wild-type strain MW3, but the mutant strain can produce acetoin instead of 2,3-butanediol as its major product) [Bacillus licheniformis]
Source tissue: batch and fed-batch fermentations in bioreactors of 1-5 l volume [Bacillus licheniformis]
Variants: construction of a knockout Bacillus licheniformis mutant DELTAbudCDELTAgdh deleting two 2,3-butanediol dehydrogenases, i.e. meso-2,3-butanediol dehydrogenases BudC and GDH, through gene disruption. Escherichia coli strain S17-1 lpir is used as donor strain to allow the conjugal transfer of plasmids pKVM1-1budC and pKVM1-1gdh into Bacillus licheniformis strain MW3. Although the growth of strain MW3 (DELTAbudCDELTAgdh) is slightly lower than that of wild-type strain MW3, it can produce acetoin instead of 2,3-butanediol as its major product. Using fedbatch fermentation of Bacillus licheniformis MW3 (DELTAbudCDELTAgdh), 64.2 g/l acetoin is produced at a productivity of 2.378 g/l/h and a yield of 0.412 g/g from 156 g/l glucose in 27 h [Bacillus licheniformis]
pH optimum: 7.4 (assay at) [Bacillus licheniformis]
Temperature optimum: 30 °C (assay at) [Bacillus licheniformis]
Application: synthesis (Bacillus licheniformis strain MW3 (DELTAbudCDELTAgdh) can be useful for the production of acetoin on a commercial scale) [Bacillus licheniformis]
Names used: 2,3-butanediol dehydrogenase [Bacillus licheniformis]; budC [Bacillus licheniformis]; cf. EC 1.1.1.4 and EC 1.1.1.76 [Bacillus licheniformis]